Curated chemical-gene interactions, Comparative Toxicogenomics Database
Organism: Homo sapiens

The compound results in increased expression of protein:
- BDNF, SYP, VEGFA (PMID 40819643)

The compound results in increased phosphorylation of protein:
- CREB1 (PMID 40819643)

Interactions in context:
- 666-15 compound inhibits the reaction [the compound results in increased expression of BDNF protein] (PMID 40819643)
- 666-15 compound inhibits the reaction [the compound results in increased expression of CREB1 protein] (PMID 40819643)
- 666-15 compound inhibits the reaction [the compound results in increased expression of VEGFA protein] (PMID 40819643)

Effects on cell and tissue processes:
- the compound results in increased angiogenesis, in Brain, Blood Vessels, Endothelial Cells, Cell Line (PMID 40819643)
- the compound results in increased endothelial cell migration, in Brain, Blood Vessels, Endothelial Cells, Cell Line (PMID 40819643)
- the compound results in increased endothelial tube formation, in Brain, Blood Vessels, Endothelial Cells, Cell Line (PMID 40819643)

Compound: Yindan Xinnaotong (MeSH C000728638)
